MNXR172686: L-iditol 2-dehydrogenase

Reaction: NADH + D-allulose = D-Altritol + NAD(+)
Not balanced or not checked.
Compounds:
- NADH (MNXM10; chebi:57945), C21H27N7O14P2, charge -2, SMILES NC(=O)C1=CN([C@@H]2O[C@H](COP(=O)([O-])OP(=O)([O-])OC[C@H]3O[C@@H](N4C=NC5=C4N=CN=C5N)[C@H](O)[C@@H]3O)[C@@H](O)[C@H]2O)C=CC1
- D-allulose (MNXM1372106; chebi:27605), C6H12O6, charge 0, SMILES O=C(CO)[C@H](O)[C@H](O)[C@H](O)CO
- D-Altritol (MNXM1100089; sabiorkM:30824)
- NAD(+) (MNXM8; chebi:57540), C21H26N7O14P2, charge -1, SMILES NC(=O)C1=CC=C[N+]([C@@H]2O[C@H](COP(=O)([O-])OP(=O)([O-])OC[C@H]3O[C@@H](N4C=NC5=C4N=CN=C5N)[C@H](O)[C@@H]3O)[C@@H](O)[C@H]2O)=C1
EC numbers: 1.1.1.14 (L-iditol 2-dehydrogenase)

The same reaction in each source database:
- SABIO-RK 14879: NAD+ + D-Altritol = NADH + H+ + D-Psicose
